ZSCAN22 (zinc finger and SCAN domain containing 22)
Signalling relations curated in SPIKE. Organism: Homo sapiens.

Upstream: ATM regulates (effect not stated) ZSCAN22 by phosphorylation [Matsuoka 2007, PMID 17525332]